SH2B3 (Homo sapiens): relations recorded in Comparative Toxicogenomics Database
Pathway Commons computed the links between genes from records about chemicals. Many just mean that two genes share a chemical or a treatment in the cited papers.

SH2B3 has its expression controlled by INS [PMID 28628672]; NOG [PMID 27188386]; PPARA [PMID 19710929].
SH2B3 is affected by 17beta-estradiol [PMID 23019147, 31614463]; 2,3,7,8-tetrachlorodibenzodioxine [PMID 20106945, 21632981]; 2-methylcholine [PMID 21179406]; 2-palmitoylglycerol [PMID 37199045]; 3-isobutyl-1-methyl-7H-xanthine [PMID 28628672]; Arsenic Trioxide [PMID 25258189]; FR900359 [PMID 37730182]; N-methyl-4-phenylpyridinium [PMID 24810058]; Silver [PMID 26014281]; aflatoxin B1 [PMID 27153756]; all-trans-retinoic acid [PMID 23724009, 33167477]; arsenite(3-) [PMID 23974009]; atrazine [PMID 18585445]; benzo[a]pyrene [PMID 20106945, 27901495]; benzo[a]pyrene diol epoxide I [PMID 20382639]; bisphenol F [PMID 28628672]; butan-1-ol [PMID 29432896]; cisplatin [PMID 27392435, 27594783]; cobalt dichloride [PMID 19320972]; copper(II) sulfate [PMID 19549813]; cyclosporin A [PMID 20106945, 21632981, 25562108, 27989131]; dexamethasone [PMID 28628672]; diazinon [PMID 22964155]; dicrotophos [PMID 28302478]; dorsomorphin [PMID 27188386].
SH2B3 is affected by doxorubicin [PMID 29803840]; entinostat [PMID 26272509, 27188386]; indometacin [PMID 28628672]; isobutanol [PMID 29432896]; leflunomide [PMID 28988120]; methyl methanesulfonate [PMID 23649840]; methylmercury chloride [PMID 28001369]; nickel atom [PMID 25583101]; oxaliplatin [PMID 17762391]; paracetamol [PMID 29067470, 33387578]; perfluorononanoic acid [PMID 32588087]; pirinixic acid [PMID 19710929]; piroxicam [PMID 21858171]; prothioconazole [PMID 35048155]; quercetin [PMID 21632981]; silicon dioxide [PMID 25895662]; sunitinib [PMID 31533062]; temozolomide [PMID 31758290]; tert-butyl hydroperoxide [PMID 15336504]; urethane [PMID 28818685]; valproic acid [PMID 17963808, 19101580, 23179753, 24935251, 25979313, 26272509 and 3 more].